Pathway figure: Canonical Wnt signaling pathway
Paper: Wnt Signaling Inhibitors and Their Promising Role in Tumor Treatment. Nives Pećina-Šlaus, et al. Int J Mol Sci. 2023 Apr;24(7). PMC10095594, F1
Automatic matches of the figure's words to Homo sapiens gene names (unchecked): LRP5, LRP6, APC, CTNNB1, BCL9, CDH1

Caption: Canonical Wnt signaling pathway. Two modes of signaling are shown: (A) inactive and (B) active. Adherens junction is shown in the blue square.
